Organism: Mus musculus
Source: CORUM 5.0

Subunits:
1. Itga5
2. Itgb1
3. Plpp3

Complex: Itga-Itgb1-Ppap2b complex